ModelSEED biochemistry: EC 1.3.4

1 reactions.

fumarate CoM:CoB oxidoreductase (succinate forming) (rxn40405): Fumarate + CoM + HTP <=> Succinate + CoM-S-S-CoB. EC 1.3.4.1, 1.3.98.2; dG'0 -12.1 +/- 0.7 kcal/mol (eQuilibrator); KEGG R10660; MetaCyc RXN-15295; Rhea 40235, 40236, 40237, 40238